MNXR146865: reaction in the MetaNetX namespace

Reaction: Phosphoprotein + ADP = ATP + tripeptide
Not balanced or not checked.
EC numbers: 2.7.11; 2.7.11.1 (non-specific serine/threonine protein kinase); 2.7.11.13 (protein kinase C); 2.7.11.24 (mitogen-activated protein kinase); 7.2.2.8 (P-type Cu(+) transporter)

The same reaction in each source database:
- SABIO-RK 392: ATP + Protein = ADP + Phosphoprotein
